RRB1 (SGD:S000004738)
GO-CAM causal activity model. Organism: Saccharomyces cerevisiae S288C.

Annotated activities:
- RRB1 acts in ribosome biogenesis [PMID 11728313]
- RRB1 has unfolded protein holdase activity; primary input RPL3 [PMID 26112308]
Other statements:
- RRB1 (located in nucleolus) [PMID 10684247]